Pathway figure: Comparison of ERK1/2 signaling impairment in CCAs versus other biliary tract cancers
Paper: ERK1/2 Signaling in Intrahepatic Cholangiocarcinoma: From Preclinical Advances to Therapeutic Strategies. Veronica Porreca, et al. Biology (Basel). 2025 Jul;14(7). PMC12293074, F2
Text mining of the figure suggests these Homo sapiens genes: ALDH3B2, ITGB1, SPRY4, SRC, GRB2, SLC25A22

Caption: Comparison of ERK1/2 signaling impairment in CCAs versus other biliary tract cancers. The figure highlights key effectors involved in the altered regulation of the ERK1/2 pathway across biliary tract tumors. In all three CCA (CCAs), ALDH3B2 via ITGB1 drives ERK1/2 hyperphosphorylation. In GBC, IL-17A, the mitochondrial glutamate carrier SLC25A22 and the non-coding RNA MALAT1 contribute to aberrant ERK1/2 activation, fostering malignant progression. AVC also exhibits ERK1/2 pathway overactivation. Conversely, SPRY4 is downregulated in pCCA, but, when highly expressed, it acts as an endogenous inhibitor of ERK1/2 phosphorylation, thereby limiting tumor proliferation. The figure was created with BioRender (https://biorender.com, accessed on 19 June 2025). Symbols: P, phosphate group
